TMCC3
Organism: Homo sapiens
Identifier: Q9ULS5
Protein name: Transmembrane and coiled-coil domain protein 3

Regulation collected from pathway and interaction resources:
- AR (Androgen receptor) regulates transcription of TMCC3 [HTRIdb; PMID 20610535]
- Binding partners, no direction known: TEX28P2 [HINT, HuRI, IntAct; PMID 33961781, 32296183]

Intercellular roles and location: intracellular, transmembrane, transmembrane predicted